Pathway figure: Major steps in the retinol signaling pathway of vertebrates
Paper: Disruption of Retinol (Vitamin A) Signaling by Phthalate Esters: SAR and Mechanism Studies. Yanling Chen, et al. PLoS One. 2016;11(8):e0161167. PMC4988654, F1
Text mining of the figure suggests these Homo sapiens genes: RDH10, ALDH1A2, HOXA1, DHRS3

Caption: (A) Major steps in the retinol signaling pathway of vertebrates. (B) Timeline for PE and ROH additions and duration of exposures for the 7 h and 30 h screens. The initial PE concentration was 50 μM. After the addition of ROH, the PE and ROH concentrations were 45 μM and 0.3 μM respectively. The initial and final DMSO concentration was 0.5%. P19 cells were cultured in 96-well plates as described previously [].
